A lipid-related gene of Macaca mulatta (LIPID MAPS Proteome Database).

Together, these records describe LMP014304, lipase, member I (Macaca mulatta).